Pathway: galactose metabolism
Organism: Mycoplasmoides genitalium (strain ATCC 33530 / DSM 19775 / NCTC 10195 / G37) (Mycoplasma genitalium)

Class: Carbohydrate metabolism

Member: UDP-glucose 4-epimerase, gene galE (MG118), UniProt P47364, EC 5.1.3.2
  UDP-alpha-D-glucose = UDP-alpha-D-galactose [RHEA:22168]
  Cofactors: NAD(+)
